Serine/threonine-protein phosphatase 1 (pphA, b1838, UniProt P55798)

Organism: Escherichia coli K-12 MG1655
EC: 3.1.3.16
Location: Cytoplasmic
General function: Involved in hydrolase activity
Specific function: Plays a key role in signaling protein misfolding via the cpxR/CPXA transducing system. It also modulates the phosphorylated status of many phosphoproteins in E.coli, some of which acting as major chaperones. Has been shown, in vitro, to act on Ser, Thr and Tyr-phosphorylated substrates

Reactions
Water <=> Phosphate (R00164)
A phosphoprotein + Water => a protein + Inorganic phosphate

Metabolites
Inorganic phosphate; Water

Gene Ontology
Function: catalytic activity; hydrolase activity

References
PMID 9278503, PMID 16738553, PMID 9097040, PMID 9130712